Data on one enzyme class from the literature (BRENDA)
Reaction: S-adenosyl-L-methionine + (-)-5'-demethylyatein = S-adenosyl-L-homocysteine + (-)-yatein

Natural substrates and products:
- S-adenosyl-L-methionine + (-)-5'-demethylyatein -> S-adenosyl-L-homocysteine + (-)-yatein; Sinopodophyllum hexandrum [Lau 2015]

Enzyme: EC 2.1.1.330: 5'-demethylyatein 5'-O-methyltransferase.
Class: Transferases > Transferring one-carbon groups > Methyltransferases
Synonyms: OMT1, Phex13114, S-adenosyl-L-methionine:2-phytyl-1,4-naphthoquinol C-methyltransferase
MetaCyc pathways: yatein biosynthesis I
Protein:
- mayapple; Sinopodophyllum hexandrum [Lau 2015]
Names used:
- OMT1; Sinopodophyllum hexandrum [Lau 2015]
- Phex13114; Sinopodophyllum hexandrum [Lau 2015]

References:
[Lau 2015] Lau, W.; Sattely, E. Six enzymes from mayapple that complete the biosynthetic pathway to the etoposide aglycone (2015), Science, 349, 1224-1228.